Drug group: Sulfamethoxazole
KEGG drug group DG02848

[Class]
  Antibacterial
  DG01787  Sulfonamide antibacterial
  DG01785  Intermediate-acting sulfonamide

[Members]
  D00447  Sulfamethoxazole (JP18/USP/INN)
  D01601  Acetylsulfamethoxazole (JAN)

[Comment]
  ATC code: J01EC01
